Organism: Homo sapiens
Source: CORUM
Cell line: 293 cells
Purification: anti tag coimmunoprecipitation; cosedimentation through density gradient
Reference: PMID 18984158

Subunits (3):
- HSD17B10 (hydroxysteroid 17-beta dehydrogenase 10): 3-hydroxyacyl-CoA dehydrogenase type-2
- PRORP (protein only RNase P catalytic subunit): Mitochondrial ribonuclease P catalytic subunit
- TRMT10C (tRNA methyltransferase 10C, mitochondrial RNase P subunit): tRNA methyltransferase 10 homolog C

Complex: mtRNase P
tRNAs are synthesized as immature precursors. Extra nucleotides at their 5' termini are removed by an endonuclease called ribonuclease P (RNase P). Human mtRNase P is composed of three proteins but no RNA.
Synonyms: Ribonuclease P; mitochondrial RNase P; HSD17B10-KIAA0391-TRMT10C complex
Functions: mitochondrial ribonuclease P complex
